Possible Homo sapiens genes, matched automatically to the figure's text: GDF15, DCD, NPS, SIRT1, ATF5, CDKN2A, CLPP, CDKN1A, LONP1, MMP9

Caption: Molecular Mechanism Schematic of GDF15 Delivered by GNPsanti−SP−C Mediating the Regulation of UPRmt via the AMPK/SIRT1 Pathway Affecting ACE-II Cell Senescence in ALI Mice
Paper: Dual-responsive nanoparticles targeting ACE-II senescence for therapeutic mitigation of acute lung injury. Linlin Gao, et al. J Nanobiotechnology. 2025;23(NA). PMC12060536, F10
Pathway figure: Dual-responsive nanoparticles targeting ACE-II senescence for therapeutic mitigation of acute lung injury
